Pathway: LPS lipid A biosynthesis
Organism: Staphylococcus aureus (strain MW2)

Class: Bacterial outer membrane biogenesis

Member: Bifunctional protein GlmU, gene glmU (MW0454), UniProt Q8NXZ7, EC 2.7.7.23, 2.3.1.157
  alpha-D-glucosamine 1-phosphate + acetyl-CoA = N-acetyl-alpha-D-glucosamine 1-phosphate + CoA + H(+) [RHEA:13725]
  N-acetyl-alpha-D-glucosamine 1-phosphate + UTP + H(+) = UDP-N-acetyl-alpha-D-glucosamine + diphosphate [RHEA:13509]
  Cofactors: Mg(2+)
  Location: Cytoplasm
  Function: Catalyzes the last two sequential reactions in the de novo biosynthetic pathway for UDP-N-acetylglucosamine (UDP-GlcNAc). The C-terminal domain catalyzes the transfer of acetyl group from acetyl coenzyme A to glucosamine-1-phosphate (GlcN-1-P) to produce N-acetylglucosamine-1-phosphate (GlcNAc-1-P), which is converted into UDP-GlcNAc by the transfer of uridine 5-monophosphate (from uridine 5-triphosphate), a reaction catalyzed by the N-terminal domain.
  Evidence for the pathway: by sequence model
